Organism: Pseudomonas aeruginosa (strain ATCC 15692 / DSM 22644 / CIP 104116 / JCM 14847 / LMG 12228 / 1C / PRS 101 / PAO1)

Member: NAD-dependent L-serine dehydrogenase, gene PA0743, UniProt Q9I5I6, EC 1.1.1.387
  L-serine + NAD(+) = aminoacetaldehyde + CO2 + NADH [RHEA:43628] PMID:22128181
  L-serine + NAD(+) = 2-aminomalonate semialdehyde + NADH + H(+) [RHEA:43528] PMID:22128181
  Evidence for the pathway: curator inference
Member: Glutarate-semialdehyde dehydrogenase, gene davD (PA0265), UniProt Q9I6M5, EC 1.2.1.-
  5-oxopentanoate + NADP(+) + H2O = glutarate + NADPH + 2 H(+) [RHEA:57832] PMID:17388807
  Evidence for the pathway: curator inference (PMID:17388807)

Pathway: Amino-acid degradation in Pseudomonas aeruginosa (strain ATCC 15692 / DSM 22644 / CIP 104116 / JCM 14847 / LMG 12228 / 1C / PRS 101 / PAO1).
